EC 2.7.1.52, fucokinase (SABIO-RK enzyme)
Other names: fucose kinase; L-fucose kinase; L-fucokinase; ATP:beta-L-fucose 1-phosphotransferase; fucokinase (phosphorylating); ATP:6-deoxy-L-galactose 1-phosphotransferase; ATP:L-fucose 1-phosphotransferase
Class: Transferases > Transferring phosphorous-containing groups > Phosphotransferases with an alcohol group as acceptor

Reactions measured:
- ATP + L-Fucose <-> ADP + L-Fucose 1-phosphate
- ATP + L-Fucose <-> ADP + beta-L-Fucose 1-phosphate